Ligand: A2m
Organism: Mus musculus
Protein name: Alpha-2-macroglobulin-P

Receptors in cell-cell communication lists:
Lrp1 (Prolow-density lipoprotein receptor-related protein 1): listed by Baccin 2020, Cain 2020, ConnectomeDB2025, LIANA mouse consensus, NicheNet v1, Skelly 2018; inferred from the human pair; secreted ligand; curators' verdict: correct; PMID 10652313, 12194978, 1702392
A0A0R4J0I9: listed by OmniPath ligrecextra; stimulation; PMID 10652313, 1702392, 19026743, 12194978
Hspa5 (Endoplasmic reticulum chaperone BiP): listed by ConnectomeDB2025; inferred from the human pair; PMID 12194978, 32541810
Tnfrsf14 (Tumor necrosis factor receptor superfamily member 14): listed by NicheNet v1; predicted
Tyro3 (Tyrosine-protein kinase receptor TYRO3): listed by NicheNet v1; predicted